Cytochrome P450 26B1 (gene CYP26B1, UniProt Q9NR63, HMDBP08636, locus 2p13.2); also called Cytochrome P450 26A2, Cytochrome P450 retinoic acid-inactivating 2, Cytochrome P450RAI-2, Retinoic acid-metabolizing cytochrome

Organism: Homo sapiens
EC: 1.14.13.-
Location: Peripheral membrane protein; Peripheral membrane protein; Endoplasmic reticulum membrane; Microsome membrane
General function: Involved in monooxygenase activity
Specific function: Plays a key role in retinoic acid metabolism. Involved in the specific inactivation of all-trans-retinoic acid (RA). Responsible for generation of several hydroxylated forms of RA, including 4-OH-RA, 4-oxo-RA, and 18-OH-RA
Domains: p450 (PF00067)

Associated metabolites:
Heme

Gene Ontology:
Function: cation binding; heme binding; monooxygenase activity; iron ion binding; electron carrier activity; oxidoreductase activity; transition metal ion binding; catalytic activity; binding; metal ion binding; ion binding

References:
PMID 14702039, PMID 15815621, PMID 15489334, PMID 10823918